MyD88 Signaling Leads to Cell Specific Functions in Cardiovascular Disease
MyD88: At the Heart of Inflammatory Signaling and Cardiovascular Disease. Abraham L. Bayer, et al. J Mol Cell Cardiol. ;161:75-85. PMC8629847, F1

Alarmins are recognized by TLRs and cytokine receptors, leading to activation of MyD88 and a subsequent immune response, along with cell specific functions (right panel). The MyD88 independent pathway contributes in parallel. The gene structure and domains of MyD88 are shown in the lower right panel. (DD = Death domain, Int = Intermediate domain, TIR = Toll-IL1R domain)

Automatic matches of the figure's words to Homo sapiens gene names (unchecked): MYD88, HMGB1, IL1B, IRAK4, IRAK1, IRAK2, IRF5, IRF7, TRAF6, TRAF3, IRF3
Automatic matches of the figure's words to Mus musculus gene names (unchecked): Myd88, Hmgb1, Irak4, Irak1, Irak2, Irf5, Irf7, Traf6, Tlr4, Traf3, Irf3, Tlr3
